Pathway figure: Multifunctional APE1 DNA repair–redox signaling protein as a drug target in human disease
Paper: The multifunctional APE1 DNA repair–redox signaling protein as a drug target in human disease. Rachel A. Caston, et al. Drug Discov Today. ;26(1):218-228. PMC7855940, F1
Candidate Homo sapiens genes, from OCR of the figure and alias matching: HIF1A, STAT3, IL1A, XRCC1, FEN1, PCNA, PNKP
Candidate Mus musculus genes, from OCR of the figure and alias matching: Tria1, ap, Hif1a, Stat3, amd, Il1a, Xrcc1, Fen1, Pcna, Pnkp

Caption: Apurinic/apyrimidinic endonuclease 1 (APE1) protein regions, functions, and applications. Amino acids (AAs) indicated in (a) are the major AAs that are vital for the APE1 functions shown in (b) []. The redox signaling region spans AA 35–12,7 whereas the DNA repair region includes AA ~65–318. Lys at position 6 and 7 affects the movement of APE1 from the nucleus to cytoplasm. Asp70 is involved in the 3′-phosphodiesterase activity of APE1, Lys98 is implicated in nucleotide incision repair (NIR), Arg 177 for base excision repair (BER) coordination, Asp210 for general nuclease function, and Phe266 for 3′ to 5′-exonuclease.Cys involved in APE1 redox activity are Cys65, 93, and 99. The mitochondrial targeting sequence has been localized to AA 289–318. Maroon color reflects regions of APE1 functions and applications involved in redox signaling; gold indicates APE1 repair functions, nuclease functions and applications; green indicates mitochondrial targeting sequences; and blue indicates potential diagnosis applications. Red indicates redox inhibitors that have either reached clinical trials (APX3330) or are in the pre-investigation new drug (IND)-enabling stage for future clinical trials [,,]. (c) Applications that have been related to APE1 and potential indications for therapeutics or diagnosis of a variety of diseases. (d) Details of the DNA BER pathway and the role of APE1. Abbreviations: AMD, age-related macular degeneration; DME, diabetic macular edema; DR, diabetic retinopathy; IBD, irritable bowel disease.
